MNXR187935: reaction in the MetaNetX namespace

Reaction: H(+) (MNXM1) + O2 (MNXM735438) + NADPH (MNXM738702) + a (2E,5S,6S,7R,8R,10E,12R,13S)-5,6,7,13-tetrahydroxy-3,8,12-trimethyltetradeca-2,10-dienoyl-[acp] (MNXM743942) = NADP(+) (MNXM5) + a (2E,5S,6S,7R,8R)-5,6,7-trihydroxy-9-{3-[(2S,3S)-3-hydroxybutan-2-yl]oxiran-2-yl}-3,8-dimethylnon-2-enoyl-[acp] (MNXM743937) + H2O (WATER)
Mass and charge balanced.
EC numbers: 1.14.13.M69

The same reaction in each source database:
- MetaCyc RXN-19858: a (2E,5S,6S,7R,8R,10E,12R,13S)-5,6,7,13-tetrahydroxy-3,8,12-trimethyltetradeca-2,10-dienoyl-[acp] + dioxygen + NADPH + H+ => a (2E,5S,6S,7R,8R)-5,6,7-trihydroxy-9-{3-[(2S,3S)-3-hydroxybutan-2-yl]oxiran-2-yl}-3,8-dimethylnon-2-enoyl-[acp] + H2O + NADP+
- ModelSEED rxn48330: NADPH + O2 + H+ + MupK-Product = H2O + NADP + MmpE-Product
